Sodium/Calcium exchangers

Organism: Homo sapiens
Source: Reactome R-HSA-425561; GO: calcium ion transmembrane transport (GO:0070588)

Parent pathway: Metal ion SLC transporters

Calcium ions are used by cells as ubiquitous signalling molecules that control diverse physiological events. Three mammalian gene families control Ca2+ transport across plasma membranes and intracellular compartments (Lytton J, 2007). They are the Na+/Ca2+ exchanger family designated NCX (SLC8) (three members NCX1-3) (Quednau BD et al, 2004), the Na+/Ca2+-K+ exchanger family designated NCKX (SLC24) (five members NCKX1-5) (Schnetkamp PP, 2004) and a Ca2+/cation exchanger (NCKX6, NCLX) whose physiological function remains unclear.
PMID: 12734757, 14770312, 17716241

Steps (the source gives no order):

(1) SLC8A1,2,3 exchange 3Na+ for Ca2+
The sodium/calcium exchangers 1, 2 and 3 (SCL8A1,2,3 aka NCX1,2,3) belong to one of three families that control Ca2+ flux across the plasma membrane or intracellular compartments. They extrude Ca2+ from the cell, using the electrochemical gradient of Na+ as it flows into the cell. One Ca2+ is exchanged for three Na+. During this electrogenic exchange, the membrane potential is altered. SLC8A1, 2, 3 play a minor role during phase 2, since they begin to restore ion concentrations. The high concentration of intracellular calcium starts contraction of those cells, which is sustained in the plateau phase. SLC8A1 has a ubiquitous expression profile (highest expression in heart, brain and kidney) and was originally cloned and characterized from human cardiac muscle (Komuro et al. 1992). Both SLC8A2) (Li et al. 1994) and SLC8A3 (Gabellini et al. 2002) are expressed in the brain.
In Rabbits, sorcin (SRI) activates SLC8A1, via the interaction of the respective Ca2+-binding domains (Zamparelli et al. 2010). Calmodulin (CALM1) binds to the cytoplasmic loop of NCX1 to negatively regulate exchange activity (Chou et al. 2015).
Ca2+ [cytosol] + 3 Na+ [extracellular region] -> Ca2+ [extracellular region] + 3 Na+ [cytosol]
Enzyme or catalyst: SLC8A1,2,3 [plasma membrane], calcium:sodium antiporter activity
Positive regulators: SRI [sarcoplasmic reticulum membrane]
Negative regulators: CALM1 [cytosol]
Where:
  SLC8A1,2,3 = any of SLC8A1, SLC8A2, SLC8A3
PMID: 26421717, 20298697, 1374913, 8021246, 12406570

(2) SLC24A5 exchanges cytosolic 4Na+ for Golgi luminal Ca2+, K+
The five members of the NCKX (SLC24) family are all able to exchange one Ca2+ and one K+ for four Na+. SLC24A5 encodes a trans-Golgi network exchanger protein NCKX5 which is expressed in melanocytes and regulates human epidermal melanogenesis (Ginger et al. 2008).
K+ [Golgi lumen] + 4 Na+ [cytosol] + Ca2+ [Golgi lumen] -> Ca2+ [cytosol] + 4 Na+ [Golgi lumen] + K+ [cytosol]
Enzyme or catalyst: SLC24A5 [trans-Golgi network membrane], calcium, potassium:sodium antiporter activity
PMID: 18166528

(3) SLC24A1-4 exchange extracellular 4Na+ for cytosolic Ca2+, K+
The five members of the NCKX (SLC24) family are all able to exchange one Ca2+ and one K+ for four Na+. NCKX1 (SLC24A1) encodes an exchanger protein which is the most extensively studied member (Tucker et al. 1998). It is highly expressed in the eye. Other members are expressed in the brain and skin as well as the eye (Prinsen et al. 2000, Kraev et al. 2001, Li et al. 2002, Lamason et al. 2005).
Ca2+ [cytosol] + 4 Na+ [extracellular region] + K+ [cytosol] -> Ca2+ [extracellular region] + K+ [extracellular region] + 4 Na+ [cytosol]
Enzyme or catalyst: SLC24A1-4 [plasma membrane], calcium, potassium:sodium antiporter activity
Where:
  SLC24A1-4 = any of SLC24A1, SLC24A2(1-661), SLC24A3, SLC24A4
PMID: 16357253, 10662833, 11294880, 12379639, 9856482

(4) K+-independent Li+/Ca2+ exchanger transport
SLC24A6 (NCKX6, NCLX) (Palty R et al, 2004) encodes a protein which can transport Li+ or Na+ in exchange for Ca2+ in an K+-independent manner (Cai X and Lytton J, 2004). Lithium exchange with calcium is shown here.
Ca2+ [cytosol] + 4 Li+ [extracellular region] -> Ca2+ [extracellular region] + 4 Li+ [cytosol]
Enzyme or catalyst: SLC24A6 (SLC8B1) [plasma membrane], calcium:monoatomic cation antiporter activity
Where:
  Li+ = lithium(1+)
PMID: 15060069, 14625281

Participating genes (11): CALM1, SLC24A1, SLC24A2, SLC24A3, SLC24A4, SLC24A5, SLC8A1, SLC8A2, SLC8A3, SLC8B1, SRI